Plce1, phospholipase C, epsilon 1 (Rattus norvegicus)

Lipid-related gene in the LIPID MAPS Proteome Database (LMP012867). Gene ID 114633. UniProt Q99P84.

Synonyms: Plce;
Map Location: 1q53
EC Number: 3.1.4.11
Summary: one of four classes of phospholipase C; directly regulated by Ras [RGD, Feb 2006]
Biophysicochemical Properties: Kinetic parameters: KM=6.0 uM for PtdIns(4,5)P2 ; Vmax=10 umol/min/mg enzyme ;
Catalytic Activity: 1-phosphatidyl-1D-myo-inositol 4,5- bisphosphate + H(2)O = 1D-myo-inositol 1,4,5-trisphosphate + diacylglycerol
Cofactor: Name=Ca(2+); Xref=ChEBI:CHEBI:29108; Evidence= ;
Enzyme Regulation: Activated by the heterotrimeric G-protein subunits GNA12, GNA13 and GNB1-GNG2. Activated by HRAS, RAP1A, RHOA, RHOB, RHOC, RRAS and RRAS2. Activated by the G(s)-coupled GPCRs ADRB2, PTGER1 and CHRM3 through cyclic-AMP formation and RAP2B activation. Inhibited by G(i)-coupled GPCRs. {ECO:0000269 PubMed:11179219, ECO:0000269 PubMed:11641393, ECO:0000269 PubMed:11788587, ECO:0000269 PubMed:12900402, ECO:0000269 PubMed:15322077}.
Function: The production of the second messenger molecules diacylglycerol (DAG) and inositol 1,4,5-trisphosphate (IP3) is mediated by activated phosphatidylinositol-specific phospholipase C enzymes. PLCE1 is a bifunctional enzyme which also regulates small GTPases of the Ras superfamily through its Ras guanine- exchange factor (RasGEF) activity. As an effector of heterotrimeric and small G-protein, it may play a role in cell survival, cell growth, actin organization and T-cell activation. {ECO:0000269 PubMed:12721365, ECO:0000269 PubMed:16314422, ECO:0000269 PubMed:17086182}.
Similarity: Contains 1 C2 domain. {ECO:0000255 PROSITE- ProRule:PRU00041}.
Similarity: Contains 1 PI-PLC X-box domain. {ECO:0000255 PROSITE- ProRule:PRU00270}.
Similarity: Contains 1 PI-PLC Y-box domain. {ECO:0000255 PROSITE- ProRule:PRU00271}.
Similarity: Contains 1 Ras-GEF domain. {ECO:0000255 PROSITE- ProRule:PRU00168}.
Similarity: Contains 2 Ras-associating domains
Subcellular Location: Cytoplasm, cytosol . Cell membrane {ECO:0000250}. Golgi apparatus membrane . Note=Recruited to plasma membrane by activated HRAS and RAP2. Recruited to perinuclear membrane by activated RAP1A. Associates with Golgi membranes (By similarity)
Subunit: Interacts with GTP-bound HRAS, RAP1A and probably with RAP2A, RAP2B and RRAS. Interacts with RHOA. Interacts with IQGAP1 (By similarity)
Tissue Specificity: Ubiquitously expressed. Detected in glomerular podocytes (at protein level). {ECO:0000269 PubMed:11179219, ECO:0000269 PubMed:17086182}.
KEGG pathways: Calcium signaling pathway; cAMP signaling pathway; Inositol phosphate metabolism; Inositol phosphate metabolism, PI=> PIP2 => Ins(1,4,5)P3 => Ins(1,3,4,5)P4; Metabolic pathways; Phosphatidylinositol signaling system; Proteoglycans in cancer; Rap1 signaling pathway; Ras signaling pathway; Thyroid hormone signaling pathway
GO function: calcium ion binding (IEA); enzyme binding (ISS); guanyl-nucleotide exchange factor activity (IEA); phosphatidylinositol phospholipase C activity (ISS); phospholipase C activity (ISS); Ras GTPase binding (IDA); signal transducer activity (IEA)
GO process: activation of MAPK activity (ISS); G-protein coupled receptor signaling pathway (IMP); lipid catabolic process (IEA); phospholipase C-activating G-protein coupled receptor signaling pathway (ISS); Ras protein signal transduction (IDA); regulation of G-protein coupled receptor protein signaling pathway (ISS); regulation of protein kinase activity (ISS); regulation of Ras protein signal transduction (ISS)
GO component: cytoplasm (IDA); cytosol (ISS); Golgi apparatus (IEA); plasma membrane (ISS)
Domains: 1-phosphatidylinositol 4,5-bisphosphate phosphodiesterase epsilon-1; C2 domain; EF-hand domain pair; PLC-like phosphodiesterase, TIM beta/alpha-barrel domain; Phosphoinositide phospholipase C family; Phospholipase C, phosphatidylinositol-specific , X domain; Phospholipase C, phosphatidylinositol-specific, Y domain; Phospholipase C, phosphoinositol-specific, EF-hand-like; Ras guanine nucleotide exchange factor domain; Ras guanine-nucleotide exchange factors catalytic domain; Ras-association; Ubiquitin-related domain